Organism: Homo sapiens
Assembly: Homodimer

Components:
1. SLC30A7 (Zinc transporter 7, UniProt Q8NEW0), 2 copies

Ligands: Zinc2+ (CHEBI:29105)
Rhea reactions: RHEA:29351
PDB structures: 8J7T, 8J7U, 8J7V, 8J80, 8J7W, 8J7X, 8J7Y
EMDB maps: EMD-36048, EMD-36049, EMD-36050, EMD-36055, EMD-36051, EMD-36053
Evidence: physical interaction evidence used in manual assertion (ECO:0000353); intact:EBI-48418115
References: PMID 15994300, PMID 33485965, PMID 21548772, PMID 37553324

Complex: ZNT7 proton-coupled zinc antiporter complex
Complex Portal accession: CPX-8444
Also called: SLC30A7 zinc transporter homodimer

Proton-coupled zinc ion antiporter which mediates zinc entry from the cytosol into the lumen of the endoplasmic reticulum. Supply zinc to nascent ectoenzymes in the early secretory pathway including alkaline phosphatases, ecto-5'-nucleotidase NT5E (P21589) and ENPP2 (Q13822).

Properties: Forms a dimeric structure with four Zn2+ binding sites within each subunit. The transmembrane domain of each subunit undergoes a large structural rearrangement during the transport cycle. When in the inward-facing state, the higher cytosolic pH environment allows for high-affinity Zn2+ binding at the primary Zn2+ binding site. On moving to the outward-facing state, the primary Zn2+ binding site becomes exposed to the low pH environment of the insulin secretory granule and the subsequent protonation of site, most probably on two histidine residues, effectively reduce the Zn2+ affinity and promotes its release.

Gene Ontology: vesicle membrane (GO:0012506); transmembrane transporter complex (GO:1902495); antiporter activity (GO:0015297); zinc ion transmembrane transporter activity (GO:0005385); zinc ion binding (GO:0008270)